The components of the complex purinergic signaling pathways mediated by extracellular nucleotides
Regulation of Vascular and Renal Function by Metabolite Receptors. János Peti-Peterdi, et al. Annu Rev Physiol. ;78:391-414. PMC4816438, F5

Schematic representation of the components of the complex purinergic signaling pathways mediated by extracellular nucleotides. Intracellular ATP (3–5 mM) is released from the cells in small quantities into the extracellular milieu through specific transport processes, such as nucleotide transporters (NT) or pannexin (PNX) or connexin (CNX) hemichannels. Extracellular ATP, even at low-micromolar (5–20 μM) concentrations, interacts with P2X or P2Y receptors. P2X receptors (subtypes 1–7) are ATP-gated channels that open up, allowing ions (Na+, K+, or Ca2+) to either influx or efflux. P2Y receptors (subtypes 1, 2, 4, 6, and 11–14) are G protein–coupled receptors with downstream effector signaling pathways that cause an increase in either intracellular free Ca2+ or cyclic AMP (cAMP). The extracellular ATP and related nucleotides are sequentially hydrolyzed to ADP and AMP by CD39 [nucleoside triphosphate diphosphohydrolase 1 (NTPDase1)] and/or nucleotide pyrophosphatase (NPP). AMP is converted to adenosine by CD73 (5′-ectonucleotidase). Adenosine is a potent agonist of P1 receptors (subtypes A1, A2A, A2B, and A3), the activation of which results in increased or decreased activity of adenylyl cyclase (AC). Similar to P2Y receptors, P1 receptors are G protein–coupled receptors with complex downstream signaling pathways. This pathway leading from ATP to the generation of adenosine, known as the CD39-adenosinergic axis, is active locally and apparently regulates the balance between P2 and P1 receptor activity in cells. Adenosine can also be generated from extracellular cAMP, which has two sources. Being stable in blood and body fluids, cAMP released from distant organs, such as the liver, can reach kidney cells. cAMP can also be released locally within the kidney during heightened receptor-mediated activation of AC. Intracellular cAMP reaches the extracellular milieu through the same transport systems used by ATP and other nucleotides. Extracellular cAMP is converted to AMP by the action of ecto-phosphodiesterase (ePDE) or tissue-nonspecific alkaline phosphatases (ns-AP). The AMP thus formed is converted to adenosine by CD73. This pathway, which connects the cAMP formed distantly with the local formation of adenosine from cAMP, is known as the extracellular cAMP–adenosine pathway. Another purinergic ligand, the nucleobase adenine, is not generated in these two pathways. Instead, extracellular adenine either comes from the bloodstream or is released locally from cells through NT. Adenine selectively binds to P0 or adenine receptor (AdeR), a G protein–coupled receptor. In most species, the activation of the AdeR results in decreased AC activity. But there is evidence that some AdeRs may activate AC. ADA denotes adenosine deaminase.
